Curated chemical-gene interactions, Comparative Toxicogenomics Database
Organism: Mus musculus

The compound results in increased expression of mRNA:
- Il10, Il2 (PMID 17458858)

Interactions in context:
- U 0126 inhibits the reaction [the compound results in increased expression of IL10 mRNA] (PMID 17458858)
- U 0126 inhibits the reaction [the compound results in increased expression of IL2 mRNA] (PMID 17458858)

Compound: 2,3-bis(palmitoyloxy)-2-propyl-1-palmitoylcysteine (MeSH C069172)
